# Umbelliferone <=> Esculetin
KEGG reaction R09016

Equation:
Umbelliferone <=> Esculetin

Compounds:
  Esculetin (C09263, C9H6O4)
  Umbelliferone (C09315, C9H6O3)

Pathways:
  Biosynthesis of various plant secondary metabolites (map00999)
  Biosynthesis of secondary metabolites (map01110)

Comment:
  putative P450
